Organism: Homo sapiens

Regulation collected from pathway and interaction resources:
- HLA-DMA (HLA class II histocompatibility antigen, DM alpha chain) acts on [this gene product] [Macrophage; PMID 14966190]
- HLA-DMB (HLA class II histocompatibility antigen, DM beta chain) acts on [this gene product] [Macrophage; PMID 14966190]
- HLA-DOA (HLA class II histocompatibility antigen, DO alpha chain) acts on [this gene product] [Macrophage; PMID 14966190]
- HLA-DOB (HLA class II histocompatibility antigen, DO beta chain) acts on [this gene product] [Macrophage; PMID 14966190]
- HLA-DPA1 (HLA class II histocompatibility antigen, DP alpha 1 chain) acts on [this gene product] [Macrophage; PMID 14966190]
- HLA-DPB1 (HLA class II histocompatibility antigen, DP beta 1 chain) acts on [this gene product] [Macrophage; PMID 14966190]
- HLA-DQA1 (HLA class II histocompatibility antigen, DQ alpha 1 chain) acts on [this gene product] [Macrophage; PMID 14966190]
- HLA-DQA2 (HLA class II histocompatibility antigen, DQ alpha 2 chain) acts on [this gene product] [Macrophage; PMID 14966190]
- HLA-DQB1 (HLA class II histocompatibility antigen, DQ beta 1 chain) acts on [this gene product] [Macrophage; PMID 14966190]
- HLA-DQB2 (HLA class II histocompatibility antigen, DQ beta 2 chain) acts on [this gene product] [Macrophage; PMID 14966190]
- HLA-DRA (HLA class II histocompatibility antigen, DR alpha chain) acts on [this gene product] [Macrophage; PMID 14966190]
- HLA-DRB1 (HLA class II histocompatibility antigen, DRB1 beta chain) acts on [this gene product] [Macrophage; PMID 14966190]
- HLA-DRB3 (HLA class II histocompatibility antigen, DR beta 3 chain) acts on [this gene product] [Macrophage; PMID 14966190]
- HLA-DRB4 (HLA class II histocompatibility antigen, DR beta 4 chain) acts on [this gene product] [Macrophage; PMID 14966190]
- HLA-DRB5 (HLA class II histocompatibility antigen, DR beta 5 chain) acts on [this gene product] [Macrophage; PMID 14966190]
- E2F1 (Transcription factor E2F1) induces transcription of [this gene product] [ExTRI, NTNU.Curated, PAZAR, TRRUST, DoRothEA confidence A; PMID 23542171]
- FOXO1 (Forkhead box protein O1) induces transcription of [this gene product] [Pavlidis2021; PMID 20088826]
- Small molecules without a cited paper, each acts on [this gene product]: 5329102, 9829523 [CancerDrugsDB]

Intercellular roles and location: extracellular, intracellular, receptor

Target: CTSV
Identifier: O60911
Protein name: Cathepsin L2